Reaction: S-adenosyl-L-homocysteine + 4-methylajmaline + H(+) = S-adenosyl-L-methionine + 4-methylnorajmaline
Mass and charge balanced.

The same reaction in each source database:
- Rhea: 4-methylnorajmaline + S-adenosyl-L-methionine = 4-methylajmaline + S-adenosyl-L-homocysteine + H(+)

Names: norajmaline N-methyltransferase
EC numbers: 2.1.1.392 (norajmaline N-methyltransferase)
Source identifiers: Rhea 79603
MetaNetX MNXR203065
